Subunit: XRCC1
Organism: Homo sapiens

Complexes listed under this subunit:
XRCC1 x2, PNKP x2 [PDB; PDB:2w3o]
XRCC1 x8 [PDB; PDB:6wh2, PDB:3k77]
XRCC1 x4, APLF x4 [PDB; PDB:5w7y, PDB:5w7x]